MJN110
Mus musculus, Comparative Toxicogenomics Database, MeSH C587715

MJN110 results in increased lipidation of protein:
- Map1lc3b (PMID 30301768)

MJN110 results in decreased activity of protein:
- Mgll (PMID 26791602)

Interactions in context:
- ATG5 protein affects the reaction [MJN110 affects the reaction [Lipopolysaccharides affects the secretion of CCL2 protein]] (PMID 30301768)
- ATG5 protein affects the reaction [MJN110 affects the reaction [Lipopolysaccharides affects the secretion of IL1A protein]] (PMID 30301768)
- ATG5 protein affects the reaction [MJN110 affects the reaction [Lipopolysaccharides affects the secretion of IL1B protein]] (PMID 30301768)
- ATG5 protein affects the reaction [MJN110 affects the reaction [Lipopolysaccharides affects the secretion of IL6 protein]] (PMID 30301768)
- MJN110 affects the reaction [Lipopolysaccharides affects the secretion of CCL2 protein] (PMID 30301768)
- MJN110 affects the reaction [Lipopolysaccharides affects the secretion of IL1A protein] (PMID 30301768)
- MJN110 affects the reaction [Lipopolysaccharides affects the secretion of IL1B protein] (PMID 30301768)
- MJN110 affects the reaction [Lipopolysaccharides affects the secretion of IL6 protein] (PMID 30301768)
- MJN110 affects the reaction [Chloroquine results in increased lipidation of MAP1LC3B protein] (PMID 30301768)
- [MJN110 results in decreased activity of MGLL protein] which results in decreased hydrolysis of and results in increased abundance of glyceryl 2-arachidonate (PMID 26791602)

Effects on cell and tissue processes:
- MJN110 results in increased arachidonic acid metabolic process, in Spinal Cord (PMID 26791602)
- [MJN110 results in increased arachidonic acid metabolic process] which results in decreased abundance of Arachidonic Acid, in Spinal Cord (PMID 26791602)
- [Morphine co-treated with MJN110] results in increased arachidonic acid metabolic process, in Spinal Cord (PMID 26791602)
- [[Morphine co-treated with MJN110] results in increased arachidonic acid metabolic process] which results in decreased abundance of Arachidonic Acid, in Spinal Cord (PMID 26791602)
- [4-(2-(4-chlorophenyl)ethyl)-1-piperidinecarboxylic acid 2-(methylamino)-2-oxoethyl ester results in increased associative learning] which results in increased susceptibility to MJN110 (PMID 27307500)
- Rimonabant inhibits the reaction [[4-(2-(4-chlorophenyl)ethyl)-1-piperidinecarboxylic acid 2-(methylamino)-2-oxoethyl ester results in increased associative learning] which results in increased susceptibility to MJN110] (PMID 27307500)
- MJN110 promotes the reaction [Morphine results in decreased detection of mechanical stimulus involved in sensory perception of pain], in Foot (PMID 26791602)
- MJN110 results in decreased detection of mechanical stimulus involved in sensory perception of pain, in Foot (PMID 26791602)
- [Morphine co-treated with MJN110] results in decreased detection of mechanical stimulus involved in sensory perception of pain, in Foot (PMID 26791602)
- Morphine promotes the reaction [MJN110 results in decreased detection of mechanical stimulus involved in sensory perception of pain], in Foot (PMID 26791602)
- Naloxone inhibits the reaction [[Morphine co-treated with MJN110] results in decreased detection of mechanical stimulus involved in sensory perception of pain], in Foot (PMID 26791602)
- Rimonabant inhibits the reaction [[Morphine co-treated with MJN110] results in decreased detection of mechanical stimulus involved in sensory perception of pain], in Foot (PMID 26791602)
- SR 144528 inhibits the reaction [[Morphine co-treated with MJN110] results in decreased detection of mechanical stimulus involved in sensory perception of pain], in Foot (PMID 26791602)
- MJN110 promotes the reaction [Morphine results in decreased detection of temperature stimulus involved in sensory perception of pain], in Foot (PMID 26791602)
- MJN110 results in decreased detection of temperature stimulus involved in sensory perception of pain, in Foot (PMID 26791602)
- [Morphine co-treated with MJN110] results in decreased detection of temperature stimulus involved in sensory perception of pain, in Foot (PMID 26791602)
- Morphine promotes the reaction [MJN110 results in decreased detection of temperature stimulus involved in sensory perception of pain], in Foot (PMID 26791602)
- Naloxone inhibits the reaction [[Morphine co-treated with MJN110] results in decreased detection of temperature stimulus involved in sensory perception of pain], in Foot (PMID 26791602)
- Rimonabant inhibits the reaction [[Morphine co-treated with MJN110] results in decreased detection of temperature stimulus involved in sensory perception of pain], in Foot (PMID 26791602)
- SR 144528 inhibits the reaction [[Morphine co-treated with MJN110] results in decreased detection of temperature stimulus involved in sensory perception of pain], in Foot (PMID 26791602)
- [Morphine co-treated with MJN110] results in increased fatty acid derivative metabolic process, in Brain (PMID 26791602)
- [Morphine co-treated with MJN110] results in increased fatty acid derivative metabolic process, in Spinal Cord (PMID 26791602)
- [[Morphine co-treated with MJN110] results in increased fatty acid derivative metabolic process] which results in increased abundance of glyceryl 2-arachidonate, in Brain (PMID 26791602)
- [[Morphine co-treated with MJN110] results in increased fatty acid derivative metabolic process] which results in increased abundance of glyceryl 2-arachidonate, in Spinal Cord (PMID 26791602)
- MJN110 inhibits the reaction [[Lipopolysaccharides affects icosanoid secretion] which results in increased secretion of Thromboxane B2], in Peritoneum, Macrophages (PMID 30301768)
- MJN110 inhibits the reaction [Morphine results in decreased negative regulation of small intestinal transit], in Gastrointestinal Tract (PMID 26791602)
- [PF 3845 results in increased positive regulation of response to drug] which results in increased susceptibility to MJN110 (PMID 27307500)
- MJN110 affects the reaction [[Lipopolysaccharides affects prostaglandin secretion] which affects the abundance of Dinoprostone], in Bone Marrow, Macrophages (PMID 30301768)
- MJN110 affects the reaction [[Lipopolysaccharides affects prostaglandin secretion] which affects the abundance of Dinoprostone], in Kupffer Cells (PMID 30301768)
- MJN110 inhibits the reaction [[Lipopolysaccharides affects prostaglandin secretion] which results in increased secretion of Dinoprostone], in Peritoneum, Macrophages (PMID 30301768)
- [3-(2-hydroxy-4-(1,1-dimethylheptyl)phenyl)-4-(3-hydroxypropyl)cyclohexanol results in increased regulation of endocannabinoid signaling pathway] which results in increased susceptibility to MJN110, in Body Regions (PMID 26791602)
- MJN110 affects regulation of endocannabinoid signaling pathway, in Body Regions (PMID 26791602)
- MJN110 inhibits the reaction [Morphine results in increased response to organic substance], in Body Regions (PMID 26791602)
